Curated chemical-gene interactions, Comparative Toxicogenomics Database
Organism: organism not stated

Interactions in context:
- the compound binds to and results in decreased activity of MC3R protein (PMID 16153779)
- the compound binds to and results in decreased activity of MC4R protein (PMID 16153779)

Compound: SHU 9119 (MeSH C103272)
